# CIDEA
Organism: Homo sapiens
Identifier: O60543
Protein name: Lipid transferase CIDEA

Regulation collected from pathway and interaction resources:
1. Signalling regulators without a cited paper, each inhibits CIDEA: DFFA [Wang]
2. SREBF1 (Sterol regulatory element-binding protein 1) induces transcription of CIDEA [GEREDB, NTNU.Curated, TFactS; PMID 20542418, 20575761]
3. FOXA3 (Hepatocyte nuclear factor 3-gamma) represses transcription of CIDEA [Pavlidis2021; PMID 25225406]
4. PPARA (Peroxisome proliferator-activated receptor alpha) induces transcription of CIDEA [ExTRI, GEREDB, NTNU.Curated; PMID 17462989]
5. PPARG (Peroxisome proliferator-activated receptor gamma) induces transcription of CIDEA [ExTRI, NTNU.Curated; PMID 17462989]
6. Binding partners, no direction known: ZBTB16 [HPRD, SPIKE; PMID 16169070]

Intercellular roles and location: intracellular